Organism: Homo sapiens
Source: HGNC, mainclass

Members (3):
- SLC34A1, SLC34A2, SLC34A3

Category: Solute carrier family 34